Pathway figure: Generation of 3-hydroxy-tetradecenoic acid as mediator of pancreatic Beta-cell bioenergetics failure
Paper: Accumulation of 3-hydroxytetradecenoic acid: Cause or corollary of glucolipotoxic impairment of pancreatic β-cell bioenergetics?. Nicolai M. Doliba, et al. Mol Metab. 2015 Dec;4(12):926-939. PMC4731732, F7

Caption: Generation of 3-hydroxy-tetradecenoic acid as mediator of pancreatic β-cell bioenergetics failure. Long-chain acyl-CoA is transferred into mitochondria via the carnitine cycle with CPT-1/2 and the AC transpoter (1) and is oxidized to 2-enoyl-CoAs by three chain length specific acyl-CoA DHs (2). There are two parallel, chain length specific, pathways for metabolism of enoyl-CoAs: a) via the mitochondrial trifunctional protein (MTP branch (3)), catalyzing the entire sequence of reactions for long-chain acids; and b) via a sequence of three medium/short-chain enzymes (crotonase, hydroxyacyl-CoA DH and ketoacyl-CoA thiolase) (the crotonase branch (4)). At high concentrations of palmitoyl CoA/oleoyl-CoA, the pathway is overloaded : its flux drops and metabolites accumulate due to competition between acyl CoAs of different chain lengths for a set of acyl-CoA DHs with overlapping substrate specificity, resulting in accumulation of CoA-esters, in case of islet tissue of 3-hydroxytetradecenoic acid (3-OH-C14:1), which inhibits/uncouples oxidative phosphorylation (10). Glucose synergizes in 3-OH-C14:1 accumulation by increasing the mitochondrial [NADH]/[NAD+] ratio and inhibiting 3-hydroxyacyl-CoA DH in the MTP (3) and crotonase (4) branches. Acetyl-CoA (C2) and reductive cofactors (6 and 9) are generated by FA oxidation and also from glucose (5) glutamine (Q) or leucine (L) (7). High glucose (5) or amino acids (7) increase anaplerosis of the citric acid cycle (CAC, 8) and efflux of citrate, oxaloacetate, malate, aspartate from mitochondria associated with an energy wasting proton leak into the mitochondria via UCP-2. Cytosolic citrate is converted into the CPT-1 regulator malonyl-CoA, tightly controlled by 5′AMP and citrate. Glucose is a far more powerful reductant of NAD+ and FAD (the latter via the α-glycero-P shuttle) than Q plus L, explaining, in part, its critical contribution to lipotoxicity as a result of the unbridled feeder enzyme and glucose sensor glucokinase (GK, 5). High Glucose also enhances the glycerolipid/FAs cycle (11), an energy wasting process. Note that the possible participation of peroxysomal lipid metabolism is not considered here for lack of reliable information and for the sake of simplicity.
